Text mining of the figure suggests these Homo sapiens genes: TLR7, TLR9, MYD88, MAVS, IRF7, IRF3, IRF8

Caption: a) Simplified model of how dendritic cells sense T. gondii infection. Toll-like receptor 11 (TLR11) and TLR12 are the major receptors for the T. gondii-derived protein profilin ( TgPFR). Interferon regulatory factor 8 (IRF8) + dendritic cells (DCs), in particular CD8 + DCs, have a crucial role in detecting T. gondii profilin and in the subsequent induction of interleukin (IL)-12 production downstream of myeloid differentiation primary-response protein 88 (MYD88). A novel MYD88-dependent signaling pathway that depends on activation of IRF8 is an explanation for the potent induction of IL-12 expression by CD8α + DCs that have been exposed to T. gondii, but the direct connection between MYD88 and IRF8 has not been established. In addition, both TLR7 and TLR9 have been implicated in detecting T. gondii RNA and genomic DNA, respectively. UNC93B1 (UNC), an endoplasmic reticulum-resident protein, has a central role in the function of all of the depicted endosomal TLRs and is essential for resistance to T. gondii (modified and redrawn from ). b) Schematic representation of the proposed sequence of events occurring in liver-resident cells upon Plasmodium sp. infection. Plasmodium RNA triggers a type I interferon response via activation of the cytoplasmic RNA sensor Mda5 and other unknown receptors, mitochondrial antiviral signaling protein (Mavs), and the transcription factors interferon regulatory factor 3 (Irf3) and Irf7 (modified and redrawn from ).
Paper: Recent advances in understanding apicomplexan parasites. Frank Seeber, et al. F1000Res. 2016;5:F1000 Faculty Rev-1369. PMC4909106, Figure 4
Pathway figure: Innate sensing of Toxoplasma gondii and Plasmodium sp
